Pentose and glucuronate interconversion in Saccharomyces cerevisiae (strain ATCC 204508 / S288c) (Baker's yeast)

Class: Carbohydrate metabolism

Member: D-ribulokinase YDR109C, gene YDR109C, UniProt Q04585, EC 2.7.1.47
  D-ribulose + ATP => D-ribulose 5-phosphate + ADP + H(+) [RHEA:17601] PMID:27909055
  Function: Catalyzes ATP-dependent phosphorylation of D-ribulose at C-5 to form D-ribulose 5-phosphate. Postulated to function in a metabolite repair mechanism by preventing toxic accumulation of free D-ribulose formed by non-specific phosphatase activities. Alternatively, may play a role in regulating D-ribulose 5-phosphate recycling in the pentose phosphate pathway.
  Evidence for the pathway: curator inference (PMID:27909055)
